Pathway figure: Mechanism of PNS protects ER stress–induced cell death
Paper: Panax Notoginseng Saponins Protect Cardiac Myocytes Against Endoplasmic Reticulum Stress and Associated Apoptosis Through Mediation of Intracellular Calcium Homeostasis. Jun Chen, et al. Front Pharmacol. 2019;10:1013. PMC6764115, Figure 8

Caption: Mechanism of PNS protects ER stress–induced cell death. TG inhibits Ca2+ re-uptake from ER to cytosol through SERCA2 and thereby elevates intracellular concentration and mitochondrial calcium uptake. TG disturbs the calcium homeostasis and causes protein-folding dysfunction, and thus, the accumulated misfolded/unfolded proteins (e.g. BiP and CHOP) induce ER stress. Prolonged TG treatment initiates the intrinsic apoptotic pathway by permeabilizing the mitochondrial membrane and thus releasing cytochrome c and AIF to cytosol, resulting in apoptosome formation and leading to activation of caspase-3. PNS pretreatment significantly reduced upregulation of BiP, CHOP, and Cleaved caspase-3 induced by TG. PNS reduced the elevation of cytosolic calcium transients, mitochondrial calcium uptake, as well as ER calcium release in response to either TG or histamine. PNS decreases the RyR2 expression, and PNS prevention of ER stress and associated apoptosis is mediated by RyR2 expression. These results suggest that by the intermediary through regulation of intracellular calcium homeostasis, especially suppression of ER calcium release mediated by RyR2 and thus inhibition of the cytosolic and mitochondrial calcium overload, PNS therefore protected against ER stress–induced cell death. AIF, apoptosis inducing factor.
